Pathway: glycogen biosynthesis
Organism: Lactococcus lactis subsp. lactis (strain IL1403) (Streptococcus lactis)

Class: Glycan biosynthesis

Member: Glycogen synthase, gene glgA (LL0699), UniProt Q9CHM9, EC 2.4.1.21
  [(1->4)-alpha-D-glucosyl](n) + ADP-alpha-D-glucose = [(1->4)-alpha-D-glucosyl](n+1) + ADP + H(+) [RHEA:18189]
  Evidence for the pathway: by sequence model
Member: Glucose-1-phosphate adenylyltransferase, gene glgC (LL0697), UniProt Q9CHN1, EC 2.7.7.27
  alpha-D-glucose 1-phosphate + ATP + H(+) = ADP-alpha-D-glucose + diphosphate [RHEA:12120]
  Evidence for the pathway: by sequence model
